A biosynthetic gene cluster
Organism: Pseudomonas sp. (NCBI taxon 306)
Biosynthetic class: NRPS, Type I
Locus: MK534107.1
Annotation: completeness unknown, quality questionable.

Genes, in cluster order
- QDF82256.1 (68 aa, - strand): hypothetical protein
- QDF82257.1 (123 aa, - strand): hypothetical protein
- QDF82258.1 (131 aa, - strand): hypothetical protein
- macB (QDF82252.1; 652 aa, - strand): macrolide export ATP-binding/permease protein. predicted role: transport
- macA (QDF82253.1; 382 aa, - strand): macrolide-specific efflux protein. predicted role: transport
- lokC (QDF82259.1; 5940 aa, - strand): non-ribosomal peptide synthetase. predicted role: biosynthetic; domain order Condensation_Dual - AMP-binding - PCP - Condensation_LCL - AMP-binding - PCP - Condensation_Dual - AMP-binding - PCP - Condensation_LCL - AMP-binding - PCP - Condensation_LCL - AMP-binding - PCP - Thioesterase - Thioesterase
- lokB (QDF82255.1; 4337 aa, - strand): non-ribosomal peptide synthetase. predicted role: biosynthetic; domain order Condensation_Dual - AMP-binding - PCP - Condensation_Dual - AMP-binding - PCP - Condensation_Dual - AMP-binding - PCP - Condensation_Dual - AMP-binding - PCP
- lokA (QDF82254.1; 2129 aa, - strand): non-ribosomal peptide synthetase. predicted role: biosynthetic; domain order Condensation_Starter - AMP-binding - PCP - Condensation_Dual - AMP-binding - PCP
- lokR (QDF82260.1; 264 aa, + strand): transcriptional regulator, LuxR family
- lokT (QDF82261.1; 468 aa, + strand): RND efflux system, outer membrane lipoprotein CmeC. predicted role: transport
- QDF82262.1 (201 aa, + strand): cytochrome oxidase biogenesis protein Sco1/SenC/PrrC, putative copper metallochaperone
- QDF82263.1 (155 aa, + strand): copper metallochaperone
- QDF82264.1 (164 aa, - strand): hypothetical protein
- QDF82265.1 (338 aa, - strand): ABC-type nitrate/sulfonate/bicarbonate transport systems, periplasmic components

Assembly line
Modules named Unk have no recorded position, so they may be out of order or listed twice.
Module Unk01 on lokA (NRPS type1): adenylation selecting leucine [Structure-based inference [PMID 31354771]]
Module Unk02 on lokA (NRPS type1): adenylation selecting aspartic acid [Structure-based inference [PMID 31354771]]
Module Unk03 on lokB (NRPS type1): adenylation selecting threonine [Structure-based inference [PMID 31354771]]
Module Unk04 on lokB (NRPS type1): adenylation selecting leucine [Structure-based inference [PMID 31354771]]
Module Unk05 on lokB (NRPS type1): adenylation selecting leucine [Structure-based inference [PMID 31354771]]
Module Unk06 on lokB (NRPS type1): adenylation selecting serine [Structure-based inference [PMID 31354771]]
Module Unk07 on lokC (NRPS type1): adenylation selecting leucine [Structure-based inference [PMID 31354771]]
Module Unk08 on lokC (NRPS type1): adenylation selecting serine [Structure-based inference [PMID 31354771]]
Module Unk09 on lokC (NRPS type1): adenylation selecting leucine [Structure-based inference [PMID 31354771]]
Module Unk10 on lokC (NRPS type1): adenylation selecting isoleucine [Structure-based inference [PMID 31354771]]
Module Unk11 on lokC (NRPS type1): adenylation selecting aspartic acid [Structure-based inference [PMID 31354771]]

References: PMID 31354771

This cluster makes lokisin (MIBiG BGC0001980).

Compounds
- lokisin: C64H111N11O20, 1353.8007 Da; SMILES CCCCCCC[C@H](CC(=O)N[C@H](CC(C)C)C(=O)N[C@H](CC(=O)O)C(=O)N[C@@H]1[C@H](OC(=O)[C@@H](NC(=O)[C@H](NC(=O)C(NC(=O)[C@H](NC(=O)[C@H](NC(=O)[C@@H](NC(=O)[C@@H](NC(=O)[C@@H](NC1=O)CC(C)C)CC(C)C)CO)CC(C)C)CO)CC(C)C)[C@H](C)CC)CC(=O)O)C)O; database ids pubchem:101182636